Equation: a menaquinone + sn-glycerol 3-phosphate = a menaquinol + dihydroxyacetone phosphate
Left side:
- a menaquinone: POLYMER:9537; formula C11H8O2(C5H8)n, charge (0)(0)n; polymer of CHEBI:16374
- sn-glycerol 3-phosphate [sn-glycerol 3-phosphate(2−)]: CHEBI:57597; formula C3H7O6P, charge -2; SMILES O=P([O-])([O-])OC[C@H](O)CO
Right side:
- a menaquinol: POLYMER:9539; formula C11H10O2(C5H8)n, charge (0)(0)n; polymer of CHEBI:18151
- dihydroxyacetone phosphate [glycerone phosphate(2−)]: CHEBI:57642; formula C3H5O6P, charge -2; SMILES O=C(CO)COP(=O)([O-])[O-]
Status: approved, chemically balanced.
Specific form of: a quinone + sn-glycerol 3-phosphate = dihydroxyacetone phosphate + a quinol (RHEA:18977)
General form of 1 reaction(s):
- menaquinone-8 + sn-glycerol 3-phosphate = menaquinol-8 + dihydroxyacetone phosphate (RHEA:29223)

Enzyme classification: EC 1.1.5.3, glycerol-3-phosphate dehydrogenase
Gene Ontology function: GO:0004368 glycerol-3-phosphate dehydrogenase (quinone) activity
Cross-references: EcoCyc RXN-15740; MetaCyc RXN-15740
Rhea entry RHEA:29219.
